A drug

[Properties]
- Formula: C15H9ClO2
- Exact mass: 256.0291
- Mol weight: 256.68

[Efficacy]
- Anticoagulant, Vitamin K antagonist

[Targets]
- VKORC1

[Pathways of the targets]
- Ubiquinone and other terpenoid-quinone biosynthesis (hsa00130)

[Interactions]
- Drug interaction

[Class]
- Blood modifier agent
- DG01950  Antithrombotic agent
- DG01708  Coumarin anticoagulant
- DG01761  Phenindion type coumarin derivative

This drug is Clorindione (INN).
KEGG drug D07135
Also called: G-25766

[Classification]
- Anatomical Therapeutic Chemical (ATC) classification > B BLOOD AND BLOOD FORMING ORGANS > B01 ANTITHROMBOTIC AGENTS > B01A ANTITHROMBOTIC AGENTS > B01AA Vitamin K antagonists > B01AA09 Clorindione
- Drug groups > Blood modifier agent > DG01950  Antithrombotic agent > DG01708  Coumarin anticoagulant > DG01761  Phenindion type coumarin derivative
- Target-based classification of drugs > Enzymes > Oxidoreductases (EC1) > Vitamin-K-epoxide reductase > VKORC1

[Comment]
- Phenindione (indandione) derivative
- ATC code: B01AA09

[Cross-references]
- CAS: 1146-99-2
- PubChem: 51091474
- LigandBox: D07135
- NIKKAJI: J7.282F
